DSCAM: pathway-derived functional interactions
Reactome functional interaction network. Organism: Homo sapiens.

DSCAM is functionally linked, without direction, to [same complex, shared input] DCC, NTN1.